# Eye Abnormalities
Organism: Homo sapiens
Source: DisGeNet, disease

Members (15):
1. APAF1, APC, BMPR1A, BMPR1B, CRPPA, FREM1, IFT122, JAG1, NDST1, SH3PXD2B, SHH, TFAP2A, TGFB2, TGFBR2, VSX1